MNXR150303: R08497

Reaction: Corynantheal = quinidinone
Not balanced or not checked.

The same reaction in each source database:
- MetaCyc RXN-9219: corynantheal => quinidinone
- ModelSEED rxn12140 (R08497): Corynantheal = Quinidinone
